ZMYND11
Type: protein
Organism: Homo sapiens
Identifier: Q15326
Protein name: Zinc finger MYND domain-containing protein 11

Targets:
- ZMYND11 up-regulates the activity of H3-3A by binding; target modified by methylation:Lys38. PMID 24675531
- ZMYND11 up-regulates the activity of Histone H3 (protein family) by binding. PMID 24675531